patulin biosynthesis

Source: MetaCyc pathway diagram

Identifier: PWY-7490

Processes:
1. 3 H+ + 3 malonyl-CoA + acetyl-CoA + NADPH => 3 CO2 + NADP+ + 6-methylsalicylate + 4 coenzyme A + H2O
   catalysed by: PatK (inhibited by cerulenin, 1,3-dibromopropan-2-one, iodoacetamide)
2. H+ + 6-methylsalicylate => 3-methylphenol + CO2
   catalysed by: PatG
3. H+ + 3-methylphenol + O2 + NADPH => NADP+ + 3-hydroxybenzyl alcohol + H2O
   catalysed by: PatH
4. NADPH + 3-hydroxybenzyl alcohol + H+ + O2 => NADP+ + gentisyl alcohol + H2O
   catalysed by: PatI
5. NADP+ + gentisyl alcohol => NADPH + H+ + gentisaldehyde
6. gentisaldehyde => isoepoxydon
7. isoepoxydon + NADP+ => H+ + phyllostine + NADPH
   catalysed by: PatN (inhibited by p-chloromercuribenzoate)
8. O2 + gentisyl alcohol => phyllostine + H2O
   catalysed by: gentisyl alcohol epoxidase (inhibited by p-chloromercuriphenylsulfonate, EDTA, o-phenanthroline)
9. phyllostine => neopatulin
   catalysed by: neopatulin synthase
10. H+ + neopatulin + NADPH => ascladiol + NADP+
11. NADP+ + ascladiol => H+ + NADPH + patulin
12. NADP+ + gentisaldehyde + H2O => NADPH + 2 H+ + gentisate
13. 3-hydroxybenzyl alcohol + NADP+ => 3-hydroxybenzaldehyde + NADPH + H+
   catalysed by: 3-hydroxybenzyl alcohol dehydrogenase (inhibited by iodoacetate, diethylpyrocarbonate)
14. 3-hydroxybenzaldehyde + NADP+ + H2O => 3-hydroxybenzoate + 2 H+ + NADPH
   catalysed by: 3-hydroxy-5-methylbenzaldehyde dehydrogenase [multifunctional]
15. H+ + NADPH + 3-methylphenol + O2 => H2O + toluquinol + NADP+
   catalysed by: PatI
